Pathway: nicotinate degradation
Organism: Eubacterium barkeri (Clostridium barkeri)

Class: Cofactor degradation

Sub-pathway: 6-hydroxynicotinate from nicotinate
Step 1 of 1: Nicotinate dehydrogenase FAD-subunit, gene ndhF, UniProt Q0QLF4, EC 1.17.1.5
  nicotinate + NADP(+) + H2O = 6-hydroxynicotinate + NADPH + H(+) [RHEA:12236] PMID:8555176
  Cofactors: FAD
  Regulation: Reversibly inactivated by selenide and sulfide. Not inhibited by cyanide.
  Evidence for the pathway: experimental (PMID:16894175)
Step 1 of 1: Nicotinate dehydrogenase large molybdopterin subunit, gene ndhL, UniProt Q0QLF2, EC 1.17.1.5
  nicotinate + NADP(+) + H2O = 6-hydroxynicotinate + NADPH + H(+) [RHEA:12236] PMID:8555176
  Cofactors: Se-Mo-molybdopterin cytosine dinucleotide
  Regulation: Reversibly inactivated by selenide and sulfide. Not inhibited by cyanide.
  Function: Catalyzes the hydroxylation of nicotinate to 6-hydroxynicotinate. Also active against 2-pyrazinecarboxylic acid, but inactive against other nicotinate analogs.
  Evidence for the pathway: experimental (PMID:16894175)
Step 1 of 1: Nicotinate dehydrogenase medium molybdopterin subunit, gene ndhM, UniProt Q0QLF1, EC 1.17.1.5
  nicotinate + NADP(+) + H2O = 6-hydroxynicotinate + NADPH + H(+) [RHEA:12236] PMID:8555176
  Cofactors: Se-Mo-molybdopterin cytosine dinucleotide
  Regulation: Reversibly inactivated by selenide and sulfide. Not inhibited by cyanide.
  Function: Catalyzes the hydroxylation of nicotinate to 6-hydroxynicotinate. Also active against 2-pyrazinecarboxylic acid, but inactive against other nicotinate analogs.
  Evidence for the pathway: experimental (PMID:16894175)
Step 1 of 1: Nicotinate dehydrogenase small FeS subunit, gene ndhS, UniProt Q0QLF3, EC 1.17.1.5
  nicotinate + NADP(+) + H2O = 6-hydroxynicotinate + NADPH + H(+) [RHEA:12236] PMID:8555176
  Cofactors: [2Fe-2S] cluster
  Regulation: Reversibly inactivated by selenide and sulfide. Not inhibited by cyanide.
  Function: Catalyzes the hydroxylation of nicotinate to 6-hydroxynicotinate. Also active against 2-pyrazinecarboxylic acid, but inactive against other nicotinate analogs.
  Evidence for the pathway: experimental (PMID:16894175)

Sub-pathway: propanoate and pyruvate from 6-hydroxynicotinate
Step 1 of 8: 6-hydroxynicotinate reductase, gene Hnr, UniProt Q0QLF7, EC 1.3.7.1
  1,4,5,6-tetrahydro-6-oxonicotinate + oxidized 2[4Fe-4S]-[ferredoxin] = 6-hydroxynicotinate + reduced 2[4Fe-4S]-[ferredoxin] + 2 H(+) [RHEA:17225] PMID:5767303
  Cofactors: an oxidized flavin, [2Fe-2S] cluster, [4Fe-4S] cluster
  Function: Catalyzes the reversible reduction of 6-hydroxynicotinate to 6-oxo-1,4,5,6-tetrahydronicotinate.
  Evidence for the pathway: experimental (PMID:16894175)
Step 2 of 8: Enamidase, gene Ena, UniProt Q0QLE9, EC 3.5.2.18
  1,4,5,6-tetrahydro-6-oxonicotinate + 2 H2O = 2-formylglutarate + NH4(+) [RHEA:17209] PMID:16894175, PMID:18805424
  Cofactors: Fe cation, Zn(2+)
  Function: Decyclization of 6-oxo-1,4,5,6-tetrahydronicotinate to form 2-(enamine)glutarate, followed by hydrolysis to form (S)-2-formylglutarate.
  Evidence for the pathway: experimental (PMID:16894175)
Step 3 of 8: 2-(hydroxymethyl)glutarate dehydrogenase, gene Hgd, UniProt Q0QLF5, EC 1.1.1.291
  (S)-2-hydroxymethylglutarate + NAD(+) = 2-formylglutarate + NADH + H(+) [RHEA:15505] PMID:16894175, PMID:18680749
  Evidence for the pathway: experimental (PMID:16894175)
Step 5 of 8: 2-methyleneglutarate mutase, gene mgm, UniProt Q59268, EC 5.4.99.4
  2-methyleneglutarate = 2-methylene-3-methylsuccinate [RHEA:13793] PMID:16060663, PMID:2776761, PMID:5574401, PMID:8168499
  Cofactors: adenosylcob(III)alamin, cob(II)alamin
  Regulation: Inhibited by intrinsic factor and iodoacetic acid. Competitively inhibited by itaconate, mesaconate, succinate, 1-methyl-1,2-trans-clycopropane, dicarboxylate and L-malate. Non-competitively inhibited by glutaconate and 1-methyl-1,2-cis-cyclopropanedicarboxylate. Not inhibited by acrylate or by the chelating agents alpha,alpha-dipyridyl or EDTA. Not activated by Fe(2+), Mg(2+), Mn(2+) or Ca(2+). Unaffected by K(+), Na(+), NH4(+), Rb(+) or Li(+).
  Function: Involved in the fermentation of nicotinate to ammonia, propionate, acetate and carbon dioxide.
  Evidence for the pathway: experimental (PMID:16894175)
Step 6 of 8: 3-methylitaconate isomerase, gene mii, UniProt Q0QLE6, EC 5.3.3.6
  2-methylene-3-methylsuccinate = dimethylmaleate [RHEA:23480] PMID:19559030, PMID:2776761, PMID:5574401
  Regulation: Inhibited by oxidized glutathione, p-chloromercuriphenylsulfonic acid and iodoacetic acid. Not inhibited by the chelating agent alpha,alpha-dipyridyl. Activity is slightly increased by EDTA. Not activated by Fe(2+), Mg(2+), Mn(2+) or Ca(2+). Unaffected by K(+), Na(+), NH4(+), Rb(+) or Li(+).
  Evidence for the pathway: experimental (PMID:16894175)
Step 7 of 8: 2,3-dimethylmalate dehydratase small subunit, gene DmdB, UniProt Q0QLE1, EC 4.2.1.85
  (2R,3S)-2,3-dimethylmalate = dimethylmaleate + H2O [RHEA:20253] PMID:6489933
  Evidence for the pathway: experimental (PMID:16894175)
Step 7 of 8: 2,3-dimethylmalate dehydratase large subunit, gene dmdA, UniProt Q0QLE2, EC 4.2.1.85
  (2R,3S)-2,3-dimethylmalate = dimethylmaleate + H2O [RHEA:20253] PMID:6489933
  Cofactors: [4Fe-4S] cluster
  Evidence for the pathway: experimental (PMID:16894175)
Step 8 of 8: 2,3-dimethylmalate lyase, gene Dml, UniProt Q0QLE4, EC 4.1.3.32
  (2R,3S)-2,3-dimethylmalate = propanoate + pyruvate [RHEA:10472] PMID:527937, PMID:7399408
  Cofactors: Mg(2+)
  Regulation: Completely inhibited by propionic anhydride and by cystamine. Irreversibly inhibited by the mercapto reagents iodoacetate and iodoacetamide. Unaffected by hydroxylamine.
  Evidence for the pathway: experimental (PMID:16894175)
